Purines (cpd29553) in ModelSEED biochemistry

Formed in:
- H+ [outside] + Purines [outside] <=> H+ [inside] + Purines [inside] (rxn29886)